L-Homoserine lactone (cpd21022) in ModelSEED biochemistry

formula C4H8NO2, charge 1, mass 101.0; SMILES [NH3+][C@H]1CCOC1=O; InChIKey QJPWUUJVYOJNMH-VKHMYHEASA-O

Synonyms: (3S)-2-oxotetrahydrofuran-3-aminium

KEGG C19777; MetaCyc CPD-15554; ChEBI 58633

Formed in:
- S-Adenosyl-L-methionine <=> 5-Methylthioadenosine + L-Homoserine lactone (rxn15017, EC 2.5.1.4)
- H2O + H+ + N-Acyl-L-homoserine lactone <=> Carboxylic acid + L-Homoserine lactone (rxn16489, EC 3.5.1.97)
- H2O + N-(3-Oxohexanoyl)homoserine lactone <=> 3-Oxohexanoate + L-Homoserine lactone (rxn41802, EC 3.5.1.97)
- H2O + H+ + Acyl-homoserine-lactones <=> L-Homoserine lactone + Carboxylates (rxn43370)
- H2O + N-Butyryl-L-homoserine lactone <=> Butyrate + L-Homoserine lactone (rxn43672)
- H+ [outside] + L-Homoserine lactone [inside] <=> H+ [inside] + L-Homoserine lactone [outside] (rxn44739)
- H2O + N-(3-oxo-dodecanoyl)-L-homoserine lactone <=> 3-Oxododecanoate + L-Homoserine lactone (rxn45562)
- H2O + OOHL <=> L-Homoserine lactone + 3-oxooctanoate (rxn46454)
- H2O + AI-1 (Vibrio harveyi) <=> (R)-3-Hydroxybutanoate + L-Homoserine lactone (rxn47344)
- H2O + AI-1-2 (Vibrio fischeri) <=> octanoate + L-Homoserine lactone (rxn48274)
- H2O + H+ + N-Acyl-L-homoserine lactone <=> L-Homoserine lactone + a carboxylate (rxn49238)